ZNF135 (zinc finger protein 135)
Homo sapiens, OmniPath curated transcription factor targets

Targets, with the resources that list them (1):
- CDKN2A (cyclin dependent kinase inhibitor 2A): CollecTRI, DoRothEA, HTRI, HTRIdb; PMID 19340300
